Left side:
- N-acetyl-S-(2-succino)-L-cysteine [N-acetyl-S-(2-succino)-L-cysteine(3−)]: CHEBI:144658; formula C9H10NO7S, charge -3; SMILES CC(=O)N[C@@H](CSC(CC(=O)[O-])C(=O)[O-])C(=O)[O-]
- NADH [NADH(2−)]: CHEBI:57945; formula C21H27N7O14P2, charge -2; SMILES NC(=O)C1=CN([C@@H]2O[C@H](COP(=O)([O-])OP(=O)([O-])OC[C@H]3O[C@@H](n4cnc5c(N)ncnc54)[C@H](O)[C@@H]3O)[C@@H](O)[C@H]2O)C=CC1
- O2 [dioxygen]: CHEBI:15379; formula O2, charge 0; SMILES O=O
- H(+) [hydron]: CHEBI:15378; formula H, charge 1; SMILES [H+]
Right side:
- N-acetyl-L-cysteine [N-acetyl-L-cysteinate]: CHEBI:78236; formula C5H8NO3S, charge -1; SMILES CC(=O)N[C@@H](CS)C(=O)[O-]
- oxaloacetate [oxaloacetate(2−)]: CHEBI:16452; formula C4H2O5, charge -2; SMILES O=C([O-])CC(=O)C(=O)[O-]
- NAD(+) [NAD(1−)]: CHEBI:57540; formula C21H26N7O14P2, charge -1; SMILES NC(=O)c1ccc[n+]([C@@H]2O[C@H](COP(=O)([O-])OP(=O)([O-])OC[C@H]3O[C@@H](n4cnc5c(N)ncnc54)[C@H](O)[C@@H]3O)[C@@H](O)[C@H]2O)c1
- H2O [water]: CHEBI:15377; formula H2O, charge 0; SMILES O
Reaction SMILES (left to right): CC(=O)N[C@@H](CSC(CC(=O)[O-])C(=O)[O-])C(=O)[O-].NC(=O)C1=CN([C@@H]2O[C@H](COP(=O)([O-])OP(=O)([O-])OC[C@H]3O[C@@H](N4C=NC5=C4N=CN=C5N)[C@H](O)[C@@H]3O)[C@@H](O)[C@H]2O)C=CC1.O=O.[H+]>>CC(=O)N[C@@H](CS)C(=O)[O-].O=C([O-])CC(=O)C(=O)[O-].NC(=O)C1=CC=C[N+]([C@@H]2O[C@H](COP(=O)([O-])OP(=O)([O-])OC[C@H]3O[C@@H](N4C=NC5=C4N=CN=C5N)[C@H](O)[C@@H]3O)[C@@H](O)[C@H]2O)=C1.[H]O[H]
Status: approved, chemically balanced.

Enzymes curated in Swiss-Prot (1 proteins, 1 organisms):
- Bacillus subtilis (strain 168): scmK, N-acetyl-S-(2-succino)cysteine monooxygenase (P54950; physiological direction left-to-right; experimental; PMID:34510734, PMID:29626092)

Literature: PMID:34510734

These participants make up RHEA:76531: N-acetyl-S-(2-succino)-L-cysteine + NADH + O2 + H(+) = N-acetyl-L-cysteine + oxaloacetate + NAD(+) + H2O
Cross-references: MetaCyc RXN8J2-152
